Organism: Catharanthus roseus (Madagascar periwinkle) (Vinca rosea)

Member: Caffeic acid 3-O-methyltransferase, gene COMT1, UniProt Q8W013, EC 2.1.1.68
  (E)-caffeate + S-adenosyl-L-methionine = (E)-ferulate + S-adenosyl-L-homocysteine + H(+) [RHEA:20225]
  Function: Catalyzes the conversion of caffeic acid to ferulic acid and of 5-hydroxyferulic acid to sinapic acid. The resulting products may subsequently be converted to the corresponding alcohols that are incorporated into lignins.

Pathway: phenylpropanoid biosynthesis (aromatic compound metabolism) in Catharanthus roseus (Madagascar periwinkle) (Vinca rosea).
